Curated chemical-gene interactions, Comparative Toxicogenomics Database
Organism: Homo sapiens

Interactions in context:
- the compound inhibits the reaction [[Ibuprofen co-treated with epigallocatechin gallate] results in decreased expression of BCL2L1 mRNA alternative form] (PMID 18348186)
- the compound inhibits the reaction [[Ibuprofen co-treated with epigallocatechin gallate] results in increased expression of BCL2L1 mRNA alternative form] (PMID 18348186)
- the compound inhibits the reaction [Docosahexaenoic Acids results in increased cleavage of and results in increased activity of CASP3 protein] (PMID 11341974)
- the compound inhibits the reaction [[Ibuprofen co-treated with epigallocatechin gallate] results in decreased expression of MCL1 mRNA alternative form] (PMID 18348186)
- the compound inhibits the reaction [[Ibuprofen co-treated with epigallocatechin gallate] results in increased expression of MCL1 mRNA alternative form] (PMID 18348186)
- the compound inhibits the reaction [Docosahexaenoic Acids results in increased degradation of PARP1 protein] (PMID 11341974)

Effects on cell and tissue processes:
- [aristolochic acid I affects cellular metabolic process] which results in increased abundance of the compound, in Kidney, Cell Line (PMID 33212167)

Compound: tautomycin (MeSH C053079)
